Curated chemical-gene interactions, Comparative Toxicogenomics Database
Organism: Homo sapiens

The compound results in decreased activity of protein:
- UGT1A1, UGT1A10, UGT1A4, UGT1A7, UGT2B15, UGT2B7 (PMID 38823552)
- MMP1, MMP2, MMP9 (PMID 31790661)

The compound results in decreased phosphorylation of protein:
- CREB1, FOS (PMID 31790661)
- MAPK1, MAPK3 (PMID 22415236)

The compound results in increased expression of protein:
- BCL2L11 (PMID 22729845)

Interactions in context:
- the compound promotes the reaction [Calcitriol promotes the reaction [Resveratrol results in increased expression of CAMP mRNA]] (PMID 24039193)
- the compound promotes the reaction [Resveratrol promotes the reaction [Calcitriol results in increased expression of CAMP mRNA]] (PMID 24039193)
- the compound inhibits the reaction [[KRAS protein mutant form affects the susceptibility to Vemurafenib] promotes the reaction [TNFRSF10B protein results in increased cleavage of CASP3 protein]] (PMID 27222248)
- the compound inhibits the reaction [[KRAS protein mutant form affects the susceptibility to Vemurafenib] promotes the reaction [TNFRSF10B protein results in increased cleavage of CASP8 protein]] (PMID 27222248)
- the compound promotes the reaction [Decitabine results in increased expression of CDKN1A] (PMID 19422044)
- [Ku 0063794 co-treated with the compound] results in decreased phosphorylation of EIF4EBP1 protein (PMID 22415236)
- the compound inhibits the reaction [KRAS protein mutant form affects the susceptibility to Vemurafenib] (PMID 27222248)
- the compound inhibits the reaction [[KRAS protein mutant form affects the susceptibility to Vemurafenib] promotes the reaction [TNFRSF10B protein results in increased cleavage of PARP1 protein]] (PMID 27222248)
- the compound inhibits the reaction [[KRAS protein mutant form affects the susceptibility to Vemurafenib] which results in increased expression of TNFRSF10B protein] (PMID 27222248)
- the compound inhibits the reaction [[KRAS protein mutant form affects the susceptibility to Vemurafenib] which results in increased phosphorylation of MAPK1 protein] (PMID 27222248)
- the compound inhibits the reaction [[KRAS protein mutant form affects the susceptibility to Vemurafenib] which results in increased phosphorylation of MAPK3 protein] (PMID 27222248)

Effects on cell and tissue processes:
- the compound inhibits the reaction [[KRAS protein mutant form affects the susceptibility to Vemurafenib] promotes the reaction [TNFRSF10B protein results in increased apoptotic process]], in Lung, Cell Line, Tumor (PMID 27222248)
- the compound promotes the reaction [darinaparsin results in increased apoptotic process], in Blood, Cell Line, Tumor (PMID 25316819)
- the compound promotes the reaction [(+)-JQ1 compound promotes the reaction [mocetinostat results in increased cell death]], in Breast, Cell Line, Tumor (PMID 26378038)
- the compound promotes the reaction [(+)-JQ1 compound results in increased cell death], in Breast, Cell Line, Tumor (PMID 26378038)
- the compound promotes the reaction [mocetinostat promotes the reaction [(+)-JQ1 compound results in increased cell death]], in Breast, Cell Line, Tumor (PMID 26378038)
- the compound promotes the reaction [mocetinostat results in increased cell death], in Breast, Cell Line, Tumor (PMID 26378038)
- the compound results in increased cell death, in Breast, Cell Line, Tumor (PMID 26378038)
- the compound inhibits the reaction [[KRAS protein mutant form affects the susceptibility to Vemurafenib] promotes the reaction [TNFRSF10B protein results in decreased cell population proliferation]], in Lung, Cell Line, Tumor (PMID 27222248)
- the compound inhibits the reaction [[KRAS protein mutant form affects the susceptibility to Vemurafenib] promotes the reaction [TNFRSF10B protein results in increased cellular response to DNA damage stimulus]], in Lung, Cell Line, Tumor (PMID 27222248)
- the compound results in increased negative regulation of cell population proliferation, in Skin, Cell Line, Tumor (PMID 29179997)

Compound: AZD 6244 (MeSH C517975)
